Reactions and enzymes of one metabolic pathway
1. 2 L-glutamate + oxidized ferredoxin = L-glutamine + 2-oxoglutarate + reduced ferredoxin + 2 H+
   enzyme: glutamate synthase (ferredoxin) (EC 1.4.7.1) [Arabidopsis thaliana GLU1, GLU2]
   note: two-step reaction (see R00256+R10086); natural substrates, generic, protein
   ids: KEGG R00021; MetaCyc GLUTAMATE-SYNTHASE-FERREDOXIN-RXN; BRENDA BR36886
Gene names in square brackets are Swiss-Prot proteins with that EC number.

Pathway: L-glutamate biosynthesis V (MetaCyc pathway; reactions matched in BKMS-react)